Text mining of the figure suggests these Homo sapiens genes: TEAD4, NDUFAB1, WRAP53, OFCC1

Caption: Proposed biosynthetic pathway of TCA. (A) Pathways for d-tetronitrose, l-amicetose, and l-digitoxose. (B) Mode for aglycone assembly, glycosylations, and tailoring modifications. 1, glucose-1-phosphate; 2, TDP-d-glucose; 3, TDP-6-deoxy-4-keto-d-glucose; 4, TDP-2,6-dideoxy-3,4-diketo-d-glucose; 5, TDP-2,6-dideoxy-4-keto-d-glucose; 6, TDP-2,6-dideoxy-4-keto-l-allose; 7, TDP-2,3,6-trideoxy-4-keto-l-hexose; 8, TDP-2,3,6-trideoxy-4-keto-3-amino-d-glucose; 9, TDP-2,3,6-trideoxy-4-keto-3-amino-3-C-methyl-d-hexose; 10, TDP-2,3,6-trideoxy-4-keto-3-C- methyl-3-nitro-d-hexose; 11, TDP-2,3,4,6-tetrodeoxy-4-amino-3-C-methyl-3-nitro-d-hexose; 12, TDP-2,3,4,6-tetrodeoxy-4-methylamino-3-C-methyl-3-nitro-d-hexose; 13, TDP-2,3,4,6-tetradeoxy-4-hydroxyformamido-3-C-methyl-3-nitro-d-hexose; 14, TcaA5-ACP-bound polyketide intermediate; 15, glyceroyl-TcaD2; 16, glyceroyl-CoA; 17, intermediate from the condensation of 14 and 16; 18, five-membered ring lactone-containing intermediate from the cyclization of 17; 19, intermediate from the dehydration of 18; 20, pretetronolide; 21, tetronolide.
Paper: Cloning and Characterization of the Tetrocarcin A Gene Cluster from Micromonospora chalcea NRRL 11289 Reveals a Highly Conserved Strategy for Tetronate Biosynthesis in Spirotetronate Antibiotics  . Jie Fang, et al. J Bacteriol. 2008 Sep;190(17):6014-6025. PMC2519530, F3
Pathway figure: Proposed biosynthetic pathway of TCA
